Pathway: dUMP biosynthesis
Organism: Chlorobium phaeobacteroides (strain BS1)

Class: Pyrimidine metabolism

Sub-pathway: dUMP from dCTP (dUTP route)
Step 2 of 2: Deoxyuridine 5'-triphosphate nucleotidohydrolase, gene dut (Cphamn1_0943), UniProt B3EPL0, EC 3.6.1.23
  dUTP + H2O = dUMP + diphosphate + H(+) [RHEA:10248]
  Cofactors: Mg(2+)
  Function: This enzyme is involved in nucleotide metabolism: it produces dUMP, the immediate precursor of thymidine nucleotides and it decreases the intracellular concentration of dUTP so that uracil cannot be incorporated into DNA.
  Evidence for the pathway: by sequence model
